pyridoxal 5'-phosphate biosynthesis II

Organism: Saccharomyces cerevisiae S288C
Source: YeastCyc 27.5

Identifier: PWY-6466
Synonyms: vitamin B6 biosynthesis
Pathway class: Vitamin B6 Biosynthesis
Linked pathways: pyridoxal 5'-phosphate -> 4-amino-2-methyl-5-diphosphomethylpyrimidine biosynthesis II; D-glyceraldehyde 3-phosphate -> Glycolysis; D-ribose 5-phosphate -> pentose phosphate pathway (non-oxidative branch); L-glutamine -> L-glutamine biosynthesis I
Evidence: experimental
References: PMID 20919991, 15771487, 16157873, 19523954, 14764090, 12271461, 12649274, 9791124

Summary:
Pyridoxal-5'-phosphate (PLP, vitamin B6) is an essential cofactor in all living systems [PMID 7748903]. It plays an important role in amino acid and carbohydrate metabolism and has also been implicated in singlet oxygen resistance [PMID 11701851]. 

Some anaerobic bacteria, such as E. coli, synthsize pyridoxal 5'-phosphate from D-erythrose 4-phosphate and 1-deoxy-D-xylulose 5-phosphate in a multistep pathway, as described in pyridoxal 5'-phosphate biosynthesis I. However, most bacteria, as well as archaebacteria, fungi, and plants synthesize PLP in a single complex reaction, as described in here. 

The reaction is catalyzed by the pyridoxal 5'-phosphate synthase complex, a dimeric complex that includes two different subunits [PMID 16030023]. The glutamine hydrolase subunit (encoded by G-11883) catalyzes the hydrolysis of L-glutamine, producing L-glutamate and ammonia [PMID 14585832]. The ammonia is not released from the enzyme - instead, it is channeled to the active site of the synthase subunit (G-11882) by a 100Å tunnel.

The synthase subunit (Pdx1, G-11882) condenses the ammonium with D-ribose 5-phosphate and D-glyceraldehyde 3-phosphate in a complex series of reactions and produces pyridoxal 5'-phosphate [PMID 18271580].

The purified proteins have been used in vitro in a reconstituted system [PMID 15771487], and a detailed model for the enzyme's mechanism has been suggested [PMID 17189272, 18271580, 18260082, 18516049].

The formation of pyridoxal 5'-phosphate in Saccharomyces cerevisiae also happens independent of 1-deoxy-D-xylulose 5-phosphate (DXP). The pyridoxal 5'-phosphate synthase complex consists of two subunits, i.e. pyridoxal 5'-phosphate synthase encoded by SNZ1 catalyzing the final formation of pyridoxal 5'-phosphate and a glutaminase encoded by SNO1 providing the ammonia which is the source for the ring nitrogen. It has been demonstrated that the pyridoxal 5'-phosphate synthase not only catalyzes the final formation of pyridoxal 5'-phosphate but also carries out the isomerization of glycerone phosphate to D-glyceraldehyde 3-phosphate and D-ribose 5-phosphate to D-ribulose 5-phosphate, the latter being the preferred substrates for the pyridoxal 5'-phosphate synthase. The enzyme has been crystallized and characterized with regard to structure and reaction sequence [PMID 19523954, 20919991]. The gene encoding the glutaminase, i.e. SNO1 has been demonstrated to only exhibit glutaminase activity when expressed in complex with SNZ1 [PMID 14764090]. From the 3 members in both the SNZ and SNO gene families only the pair SNZ1/SNO1 have been shown to be co-regulated and involved in vitamin B6 (pyridoxal 5'-phosphate) formation [PMID 12271461, 12649274, 9791124].

Steps:
1. aldehydo-D-ribose 5-phosphate + D-glyceraldehyde 3-phosphate + L-glutamine => H+ + pyridoxal 5'-phosphate + L-glutamate + phosphate + 3 H2O (EC 4.3.3.6; RXN-11322)
   enzyme: pyridoxal 5'-phosphate synthase, gene not recorded; evidence: experimental, PMID 14764090, 12271461, 12649274
   enzyme: pyridoxal 5'-phosphate synthase, gene not recorded; evidence: experimental, PMID 30498136
   enzyme: pyridoxal 5'-phosphate synthase, encoded by SNO1 (YMR095C) + SNZ1 (YMR096W); Km D-glyceraldehyde 3-phosphate 300 µM, aldehydo-D-ribose 5-phosphate 110 µM; evidence: experimental, PMID 19523954, 20919991

Genes (2): SNO1, SNZ1
